Organism: Homo sapiens
Source: UniProt tissue, tissue

Members (3):
1. ANTXR1, CD248, TNS3

Category: Tumor endothelial cells